Relations of Homo sapiens HSPB1 in PhosphoSitePlus, through Pathway Commons

HSPB1 has its phosphorylation controlled by AKT1 [PMID 1332886, 1730670, 10383393, 11383510, 11912188, 12096113 and 118 more]; MAPK14 [PMID 1332886, 7750577, 8626550, 9628874, 22394512, 23186163 and 5 more]; MAPKAPK2 [PMID 1332886, 1730670, 7750577, 8626550, 9628874, 10383393 and 136 more]; MAPKAPK3 [PMID 1332886, 1730670, 7750577, 8626550, 9628874, 10383393 and 121 more]; PRKACA [PMID 1332886, 1730670, 10383393, 11383510, 11912188, 12096113 and 123 more]; PRKCA [PMID 1332886, 10383393, 11383510, 12096113, 12367505, 14612593 and 73 more]; PRKD1 [PMID 1332886, 1730670, 10383393, 11383510, 11912188, 12096113 and 118 more]; PRKG1 [PMID 1332886, 1730670, 10383393, 11383510, 11912188, 12096113 and 133 more]; RPS6KB2 [PMID 1332886, 1730670, 10383393, 11383510, 11912188, 12096113 and 123 more].
HSPB1 has its state changed by MAPKAPK2 [PMID 1332886, 1730670, 7750577, 8626550, 9628874, 10383393 and 136 more]; MAPKAPK3 [PMID 1332886, 1730670, 7750577, 8626550, 9628874, 10383393 and 121 more].